Automatic matches of the figure's words to Homo sapiens gene names (unchecked): APC, APC2, RHOA, RHO

Caption: Models for Golgi fragmentation induced by truncated APC. Truncated APC proteins interact with Asef and activate Asef downstream signaling, resulting in activation of RhoA-ROCK-Myosin light chain II pathway and resultant Golgi fragmentation. In WT APC cells, the armadillo repeats interact with the APC-2,3 region, competing off its interaction with Asef and inactivating downstream signaling pathway, thus maintaining an intact Golgi structure.
Paper: Truncated Adenomatous Polyposis Coli Mutation Induces Asef-Activated Golgi Fragmentation. Sang Bum Kim, et al. Mol Cell Biol. 2018 Sep 1;38(17):e00135-18. PMC6094051, FIG 6
Pathway figure: Models for Golgi fragmentation induced by truncated APC
